IFITM1: pathway-derived functional interactions
Reactome functional interaction network. Organism: Homo sapiens.

- IFITM1 is acted on by [expression control] STAT1, STAT2.
- IFITM1 is functionally linked, without direction, to [same complex, shared input] C3.
- IFITM1 is functionally linked, without direction, to [same complex] CD19, CD21, CD81.